SPC24 (SGD:S000004723)
Organism: Saccharomyces cerevisiae S288C
Type: Gene Ontology causal activity model

Annotated activities:
- SPC24 has no recorded molecular function [no data found: GO_REF:0000015]
- SPC24 acts in chromosome segregation [mutant phenotype: PMID 11266451]
- SPC24 acts in centromere clustering [mutant phenotype: PMID 11179222]
Other statements:
- SPC24 (located in kinetochore) [mutant phenotype: PMID 11179222]
- SPC24 (part of Ndc80 complex) [direct assay: PMID 11179222]